CLTA: innate immunity interactions
Curated in InnateDB. Organism: Homo sapiens.

EGFR interacts with CLTA (physical association). pull down, epithelial cell, carcinoma cell line, PMID 16799092; affinity chromatography technology, PMID 16799092